MNXR201062: reaction in the MetaNetX namespace

Reaction: dodecanoyl-CoA + phytol = dodecanoate phytyl ester + CoA
Mass and charge balanced.
Compounds:
- dodecanoyl-CoA (MNXM1092909; chebi:57375), C33H54N7O17P3S, charge -4, SMILES CCCCCCCCCCCC(=O)SCCNC(=O)CCNC(=O)[C@H](O)C(C)(C)COP(=O)([O-])OP(=O)([O-])OC[C@H]1O[C@@H](N2C=NC3=C2N=CN=C3N)[C@H](O)[C@@H]1OP(=O)([O-])[O-]
- phytol (MNXM2712; chebi:17327), C20H40O, charge 0, SMILES C/C(=C\CO)CCC[C@H](C)CCC[C@H](C)CCCC(C)C
- dodecanoate phytyl ester (MNXM1129709; chebi:177027), C32H62O2, charge 0, SMILES CCCCCCCCCCCC(=O)OC/C=C(\C)CCC[C@H](C)CCC[C@H](C)CCCC(C)C
- CoA (MNXM727276; chebi:57287), C21H32N7O16P3S, charge -4, SMILES CC(C)(COP(=O)([O-])OP(=O)([O-])OC[C@H]1O[C@@H](N2C=NC3=C2N=CN=C3N)[C@H](O)[C@@H]1OP(=O)([O-])[O-])[C@@H](O)C(=O)NCCC(=O)NCCS

The same reaction in each source database:
- Rhea 68188: phytol + dodecanoyl-CoA = dodecanoate phytyl ester + CoA
